Operon: yjmC to uxaA operon
Species: Bacillus subtilis 168
Database: SubtiWiki

Genes in order:
1. yjmC (BSU_12320): unknown
2. yjmD (BSU_12330): galactitol-1-phosphate dehydrogenase
3. uxuA (BSU_12340): D-mannonate hydrolyase
4. yjmF (BSU_12350): unknown
5. exuT (BSU_12360): hexuronate transporter
6. exuR (BSU_12370): transcriptional repressor (LacI family)
7. uxaB (BSU_12380): tagaturonate reductase
8. uxaA (BSU_12390): altronate hydrolase

Repressed by: ccpA, exuR
Sigma factor: sigA, sigE
